Recent Advances in Anti-Metastatic Approaches of Herbal Medicines in 5 Major Cancers: From Traditional Medicine to Modern Drug Discovery
Recent Advances in Anti-Metastatic Approaches of Herbal Medicines in 5 Major Cancers: From Traditional Medicine to Modern Drug Discovery. Jinkyung Park, et al. Antioxidants (Basel). 2021 Apr;10(4):527. PMC8065873, F5

Schematic diagram of anti-metastatic mechanisms of herbal medicine in breast cancer: Herbal medicine suppress metastasis by blocking a series of EMT-related processes which starts with TGF-β1 and sequentially provoke Smad, Snail, twist, N-cadherin, and, etc. CXCL also mediates EMT which contributes to metastatic micro-environment formation. Moreover, herbal medicine can suppress the expression of MMPs, which play multiple key roles in facilitating the metastasis of tumor cells by direct or indirect pathways. In the latter, MMP-9 is stimulated by various pathways such as AKT/ERK, NF-κB, STAT3, CCR7-AP-1 pathway, mRNA modulations of uPA and TIMPs. AKT/ERK pathways are also stimulated by Cav-1 and VEGF which is the onset of angiogenesis. On the other hand, NF-κB induced by TNF-α can activate MMPs, as well as metastasis related factors such as CXCR3-CXCL10, ICAM-1 and VCAM-1. Besides, herbal medicines also stimulate cancer cell apoptosis and cell cycle arrest which are usually mediated by activation of ROS and caspase-3. Expression of CDK1/cyclin B1 and p21 stimulated from p53 were related with cell cycle arrest and apoptosis. Meanwhile, there are two opposite ways in which herbal medicine controls the immune response as anti-metastatic mechanisms. First of all, excessive inflammatory responses create a favorable environment for cancer metastasis. Recombinant S100 calcium-binding protein A8/A9 (S100A8/A9) mobilizes the expressions of pro-inflammatory cytokines including IL-1β, IL-6, and TNF-α through the production of ROS, which stimulates NF-κB in peripheral blood mononuclear cells. Furthermore, those inflammatory chemokines produce CXCL2 and CXCL5 which have strong chemotactic capacities on neutrophils. Herbal medicines suppress those excessive immune responses and prevent metastasis. In contrast, building up the overall immune system can upgrade the survival ability of patients. Natural combinations control Tregs and MDSC population, as well as increase the anti-tumor cytokine. This contributes to prolongation of life span. Abbrevation: ACE, Alisma canaliculatum ethanolic extract; AJ, Ampelopsis japonica; CS, Camellia sinensis; CME, Centipeda minima extract; CJ, Cirsium japonicum; CR, Curcumae Radix; EEOD, ethanol extract of Olden diffusa; SCL, Smilax china L.; SN, Solanum nigrum; RPE, Rheum palmatum L. extract; TVSE, Toxicodendron vernicifluum stokes extract; RP, Ruyiping; RP+PG, Ruyiping with Platycodon grandiflorum; TIF, Trametes robiniophila Murr with Radix Isatidis; WSZG, Wensheng Zhuanggu.

Candidate Homo sapiens genes, from OCR of the figure and alias matching: IL1B, EGFR, TAM, ACE, CAV1, CDH1, CCR7, CDH2, STAT3, CDK1, CS, PLG, CXCR3, ICAM1, VCAM1, RPE
